A KEGG ortholog group

Pathways:
Lysosome (map04142)

Functional classification:
KEGG Orthology (KO) > Brite Hierarchies > Protein families: genetic information processing > Membrane trafficking
Membrane trafficking > Endosome - Lysosome transport > Others > AP-3 complex
Membrane trafficking > Endosome - Golgi transport > Others > AP-3 complex

This ortholog is AP-3 complex subunit sigma.
KEGG ortholog K12399
Symbol: AP3S

Genes in model organisms:
Homo sapiens (human): AP3S2, AP3S1
Mus musculus (house mouse): Ap3s1, Ap3s2
Drosophila melanogaster (fruit fly): or
Caenorhabditis elegans (nematode): aps-3
Saccharomyces cerevisiae (budding yeast): APS3
Arabidopsis thaliana (thale cress): AT3G50860
Rattus norvegicus (rat): Ap3s1, Ap3s2
Danio rerio (zebrafish): ap3s2, ap3s1
Schizosaccharomyces pombe (fission yeast): aps3
Oryza sativa japonica (Japanese rice): 4332139

References:
Boehm M and Bonifacino JS. Adaptins: the final recount. Mol Biol Cell 12:2907-20 (2001) doi:10.1091/mbc.12.10.2907
Larimore J et al. The schizophrenia susceptibility factor dysbindin and its associated complex sort cargoes from cell bodies to the synapse. Mol Biol Cell 22:4854-67 (2011) doi:10.1091/mbc.E11-07-0592
